A drug

Properties
- Formula: C29H43N2O4. Br
- Exact mass: 562.2406
- Mol weight: 563.5667

Efficacy
- Antispasmodic, Muscarinic acetylcholine receptor antagonist

Pathways of the targets
- Calcium signaling pathway (hsa04020)
- Neuroactive ligand-receptor interaction (hsa04080)
- Cholinergic synapse (hsa04725)

The drug described above: Otilonium bromide (INN)
KEGG drug D07083

Classification
- Anatomical Therapeutic Chemical (ATC) classification > A ALIMENTARY TRACT AND METABOLISM > A03 DRUGS FOR FUNCTIONAL GASTROINTESTINAL DISORDERS > A03A DRUGS FOR FUNCTIONAL GASTROINTESTINAL DISORDERS > A03AB Synthetic anticholinergics, quaternary ammonium compounds > A03AB06 Otilonium bromide
- Target-based classification of drugs > G Protein-coupled receptors > Rhodopsin family > Acetylcholine (muscarinic) > CHRM

Comment
- Quaternary ammonium compound
- ATC code: A03AB06

Cross-references
- CAS: 26095-59-0
- PubChem: 51091425
- LigandBox: D07083
- NIKKAJI: J311.408B
